Pathway figure: Overview of this study
Paper: SIPA1 Is a Modulator of HGF/MET Induced Tumour Metastasis via the Regulation of Tight Junction-Based Cell to Cell Barrier Function. Chang Liu, et al. Cancers (Basel). 2021 Apr;13(7):1747. PMC8038768, F8
Possible Homo sapiens genes, matched automatically to the figure's text: HGF, GRB2, SIPA1

Caption: Diagram of the overview of this study. Schematic indicating the possible regulatory pathway for SIPA1 in lung cancer cells and the control of TJ function and assembly by HGF.
